MNXR119134: protein-N(pi)-phosphohistidine--D-mannose phosphotransferase

Reaction: aldehydo-D-mannose [side 1] + an [HPr protein]-Npi-phospho-L-histidine [side 2] = an [HPr]-L-histidine [side 2] + aldehydo-D-mannose 6-phosphate [side 2]
Mass and charge balanced. Transport between compartments.
Compounds:
- aldehydo-D-mannose (MNXM1105806; chebi:37675), C6H12O6, charge 0, SMILES O=C[C@@H](O)[C@@H](O)[C@H](O)[C@H](O)CO
- an [HPr protein]-Npi-phospho-L-histidine (MNXM162243; metacycM:Hpr-pi-phospho-L-histidines), C6H6N3O4P*2, charge -2, SMILES [*]N[C@@H](CC1=CN=CN1P(=O)([O-])[O-])C([*])=O
- an [HPr]-L-histidine (MNXM162244; metacycM:Hpr-Histidine), C6H7N3O*2, charge 0, SMILES [*]N[C@@H](CC1=CNC=N1)C([*])=O
- aldehydo-D-mannose 6-phosphate (MNXM735946; chebi:231735), C6H11O9P, charge -2, SMILES O=C[C@@H](O)[C@@H](O)[C@H](O)[C@H](O)COP(=O)([O-])[O-]
EC numbers: 2.7.1.191 (protein-N(pi)-phosphohistidine--D-mannose phosphotransferase)

The same reaction in each source database:
- MetaCyc RXN-15087: an [HPr protein]-Npi-phospho-L-histidine [inside] + D-mannose [outside] => D-mannose 6-phosphate [inside] + an [HPr]-L-histidine [inside]
- MetaCyc RXN-15162: an [HPr protein]-Npi-phospho-L-histidine [inside] + aldehydo-D-mannose [outside] => aldehydo-D-mannose 6-phosphate [inside] + an [HPr]-L-histidine [inside]
